Pathway figure: Endocytic Pathway in Microglia During Health, Aging and Alzheimer’s Disease
Paper: The Endocytic Pathway in Microglia During Health, Aging and Alzheimer’s Disease. Santiago Solé-Domènech, et al. Ageing Res Rev. ;32:89-103. PMC5127718, F2
Possible Homo sapiens genes, matched automatically to the figure's text: RHEB, OSTM1, M6PR, MITF, TFEB
Possible Mus musculus genes, matched automatically to the figure's text: Rheb, Ostm1, M6pr, Mitf, Tfeb

Caption: (A) TFEB and MITF localization is dependent on their phosphorylation sites and states. In fully fed cells, TFEB (and probably MITF too) associates with active RAG GTPases in the LYNUS machinery at the surface of lysosomes and becomes phosphorylated by mTORC-1 at multiple sites including Ser211 and Ser142 (phosphorylation indicated by blue circles) followed by release to the cytosol and complex formation with 14-3-3 chaperones (indicated by black lines and arrowheads) (; ). C-TAK1 and ERK1/2 have also been suggested to phosphorylate MITF and TFEB at Ser173 and Ser142, respectively, and promote their cytosolic stabilization by complex formation with 14-3-3 proteins (indicated by blue lines and arrowheads). Under certain conditions such as starvation or cellular stress, mTORC-1 detaches from LYNUS and no longer phosphorylates TFEB likely leading to destabilization of TFEB-14-3-3 complexes and promoting the nuclear translocation of the factor (indicated by grey lines and arrowheads). MITF may be regulated in a similar manner (; ; ). In addition, following uptake by specific PM receptors, M-CSF and RANKL are also able to promote nuclear translocation of MITF by inhibiting C-TAK1 (which in turn destabilizes MITF-14-3-3 complexes) and/or promoting ERK 1/2-associated phosphorylation of the factor at Ser73 (; ). RANKL alone has been shown to increase TFEB nuclear levels by preventing its degradation via PKC-β-associated phosphorylation at multiple serine residues (phosphorylation indicated by yellow circles), which seems to stabilize TFEB in the cytosol (). (B). Following nuclear mobilization, MITF and TFEB (depicted by green and red circles/arrows, respectively) promote the transcription of lysosomal genes (; ; ). Newly synthesized lysosomal proteins pass through the ER and the Golgi and reach acidic late endosomes by vesicular trafficking (depicted by triangles, circles, rectangles and squares in the various organelles, and described in the legend). Abbreviations: M-CSF, macrophage-colony stimulating factor. RANKL, receptor activator of nuclear factor kappa-B ligand. LY, lysosome. MITF, microphthalmia-associated transcription factor. TFEB, transcription factor EB. C-TAK1, Cdc25C-associated kinase 1. MAPK, Mitogen-activated protein kinases. mTORC1, mammalian target of rapamycin complex 1. LYNUS, LY nutrient sensing machinery.
